GPC5-AS1 (Homo sapiens): relations recorded in Comparative Toxicogenomics Database

GPC5-AS1 is affected by sodium arsenite [PMID 29301061].